Reaction catalysed:
- 3,4-dihydroxybenzoate + O2 = 4-carboxy-2-hydroxy-cis,cis-muconate 6-semialdehyde + H(+)
Rhea reactions: 3,4-dihydroxybenzoate + O2 = 4-carboxy-2-hydroxy-cis,cis-muconate 6-semialdehyde + H(+) (RHEA:24044)
Cofactors recorded on its proteins: Fe(2+) (2)

Swiss-Prot proteins (2 in 1 organisms):
- Sphingobium sp. (strain NBRC 103272 / SYK-6): ligA (P22635), ligB (P22636)

This is EC 1.13.11.8, protocatechuate 4,5-dioxygenase.
Other names: protocatechuate 4,5-oxygenase
Class: Oxidoreductases (EC 1.-.-.-) > Acting on single donors with incorporation of molecular oxygen (oxygenases). The oxygen incorporated need not be derived from O2 (EC 1.13.-.-) > With incorporation of two atoms of oxygen (EC 1.13.11.-)
Comments:
- Formerly EC 1.13.1.8.
